# phosphoprotein phosphohydrolase
KEGG reaction R00164

Equation:
Phosphoprotein + H2O <=> Protein + Orthophosphate

Compounds:
H2O (C00001, H2O)
Orthophosphate (C00009, H3PO4)
Protein (C00017, C2H4NO2R(C2H2NOR)n)
Phosphoprotein (C00562)

Enzymes:
protein-serine/threonine phosphatase (EC 3.1.3.16)

Cross-references:
RHEA: 20632 47007
